Wnt-Protein-O-9Z-hexadecenoyl-L-serine (cpd37060) in ModelSEED biochemistry

formula C19H34NO3R2, charge 1; SMILES *[NH2+][C@@H](COC(=O)CCCCCCC/C=C\CCCCCC)C(*)=O

Synonyms: O-[(9Z)-hexadecenoyl]serine residue; O-palmitoleoyl-L-serine residue; [Wnt protein]-O-(9Z)-hexadecenoyl-L-serine; a [Wnt protein]-O-(9Z)-hexadecenoyl-L-serine; a [Wnt protein]-O-palmitoleoyl-L-serine

MetaCyc Wnt-Protein-O-9Z-hexadecenoyl-L-serine; ChEBI 85189

Formed in:
- Myosin light chain + 16:1-delta9-CoA <=> CoA + Wnt-Protein-O-9Z-hexadecenoyl-L-serine (rxn44638, EC 2.3.1.250)
Consumed in:
- H2O + Wnt-Protein-O-9Z-hexadecenoyl-L-serine <=> H+ + Palmitoleic acid + Myosin light chain (rxn41337, EC 3.1.1.98)